Reaction: L-aspartate:ammonia ligase (AMP-forming)
KEGG reaction R00483

Equation
ATP + L-Aspartate + Ammonia <=> AMP + Diphosphate + L-Asparagine

Compounds
* ATP (C00002, C10H16N5O13P3)
* Diphosphate (C00013, H4P2O7)
* Ammonia (C00014, NH3)
* AMP (C00020, C10H14N5O7P)
* L-Aspartate (C00049, C4H7NO4)
* L-Asparagine (C00152, C4H8N2O3)

Substrate-product pairs
* L-Aspartate / L-Asparagine (RC00010)
* Ammonia / L-Asparagine (RC02798)

Pathways
* Alanine, aspartate and glutamate metabolism (map00250)
* Cyanoamino acid metabolism (map00460)
* Metabolic pathways (map01100)
* Biosynthesis of secondary metabolites (map01110)
* Biosynthesis of amino acids (map01230)

Enzymes
* aspartate---ammonia ligase (EC 6.3.1.1)
* asparagine synthase (glutamine-hydrolysing) (EC 6.3.5.4)

Orthologs
* aspartate--ammonia ligase (asnA, K01914): E. coli asnA

Comment
* second step of multi-step reaction (ec 6.3.5.4, see R00578, R00256+R00483)

Cross-references
* RHEA: 11375
